Organism: Rattus norvegicus
Source: CORUM
Purification: coimmunoprecipitation
Reference: PMID 12149480

Subunits (5):
- Cul2 (cullin 2): Cullin 2
- Elob (elongin B): Transcription elongation factor B polypeptide 2
- Eloc (elongin C): Transcription elongation factor B polypeptide 1
- Med8 (mediator complex subunit 8): Mediator complex subunit 8
- Rbx1 (ring-box 1): Protein Rbx1

Complex: Ubiquitin E3 ligase (Med8, Tceb1, Tceb2, Cul2, Rbx1)
Ubiquitin E3 ligases covalently attach ubiquitin to a lysine residue on a target protein. Polyubiquitination marks proteins for degradation by the proteasome.
Synonyms: Med8-Elongin BC-Cul2-Rbx1 complex
Functions: protein ubiquitination; protein binding; nucleus; ubiquitin-dependent protein catabolic process
